Organism: Pseudomonas aeruginosa PAO1
Source: PAMDB

Proteins
Choline dehydrogenase (betA, PA5372); choline sulfatase (betC, PA0031); Betaine aldehyde dehydrogenase (betB, PA5373)

Metabolites
Hydrogen ion; Water; NADH; NAD+; Sulfate; Choline; glycine betaine; Betaine aldehyde; choline sulfate

Pathway: choline- O -sulfate degradation (P542-PWY)